# alginate biosynthesis protein AlgX (algX, PA3546)

Organism: Pseudomonas aeruginosa PAO1
Location: Periplasmic
General function: alginic acid biosynthetic process, single-species biofilm formation, alginic acid biosynthetic process, response to stimulus

## Gene Ontology
Component: Gram-negative-bacterium-type cell wall; periplasmic space
Process: alginic acid biosynthetic process; single-species biofilm formation; alginic acid biosynthetic process; response to stimulus